MNXR202449: Xaa-Pro dipeptidase

Reaction: L-proline + an L-alpha-amino acid = Xaa-L-Pro dipeptide + H2O
Not balanced or not checked.
EC numbers: 3.4.13.9 (Xaa-Pro dipeptidase)

The same reaction in each source database:
- Rhea 76407: Xaa-L-Pro dipeptide + H2O = an L-alpha-amino acid + L-proline
